Curated chemical-gene interactions, Comparative Toxicogenomics Database
Organism: Cavia

Interactions in context:
- the compound inhibits the reaction [Paraoxon results in decreased activity of ACHE protein] (PMID 19428926)
- the compound inhibits the reaction [Sarin results in decreased activity of ACHE protein] (PMID 19428926)

Compound: Obidoxime Chloride (MeSH D009768)
